MNXR182870: Fatty acid,reduced rubredoxin:oxygen oxidoreductase (omega-hydroxylating)

Reaction: glycolate + Oxidized rubredoxin + H2O = O2 + Reduced rubredoxin + Fatty acid
Not balanced or not checked.

The same reaction in each source database:
- ModelSEED rxn39289 (Fatty acid,reduced rubredoxin:oxygen oxidoreductase (omega-hydroxylating)): O2 + Reduced rubredoxin + Fatty acid = H2O + Oxidized rubredoxin + omega-Hydroxy fatty acid
